Glycine biosynthesis in Escherichia coli (strain SE11)

Class: Amino-acid biosynthesis

Sub-pathway: glycine from L-serine
Step 1 of 1: Serine hydroxymethyltransferase, gene glyA (ECSE_2838), UniProt B6I5C4, EC 2.1.2.1
  (6R)-5,10-methylene-5,6,7,8-tetrahydrofolate + glycine + H2O = (6S)-5,6,7,8-tetrahydrofolate + L-serine [RHEA:15481]
  Cofactors: pyridoxal 5'-phosphate
  Location: Cytoplasm
  Evidence for the pathway: by sequence model
